Organism: Francisella tularensis subsp. holarctica (strain FTNF002-00 / FTA)

Sub-pathway: N(2)-formyl-N(1)-(5-phospho-D-ribosyl)glycinamide from N(1)-(5-phospho-D-ribosyl)glycinamide (formate route)
Step 1 of 1: Formate-dependent phosphoribosylglycinamide formyltransferase, gene purT (FTA_0101), UniProt A7N9C6, EC 6.3.1.21
  N(1)-(5-phospho-beta-D-ribosyl)glycinamide + formate + ATP => N(2)-formyl-N(1)-(5-phospho-beta-D-ribosyl)glycinamide + ADP + phosphate + H(+) [RHEA:24829]
  Evidence for the pathway: by sequence model

Pathway: IMP biosynthesis via de novo pathway (purine metabolism) in Francisella tularensis subsp. holarctica (strain FTNF002-00 / FTA).
